Pathway figure: Model illustrating a role of BRCA1 in the C2/M cell cycle checkpoint
Paper: BRCA1: cell cycle checkpoint, genetic instability, DNA damage response and cancer evolution. Chu-Xia Deng. Nucleic Acids Res. 2006;34(5):1416-1426. PMC1390683, Figure 2
Candidate Homo sapiens genes, from OCR of the figure and alias matching: CDC25A, BRCA1, ATM, CDC25C, CDC25B, ATR, WEE1, POLD1, CHEK2, CHEK1

Caption: A model illustrating a role of BRCA1 in the C2/M cell cycle checkpoint. BRCA1 can be phosphorylated by ATR, ATM and Chk2. BRCA1 regulates expression and cellular localization of Chk1, although it is not clear whether Chk1 can phosphorylates BRCA1. Both Chk1 and Chk2 inactivate Cdc25 by phosphorylate it at Ser-216. The phosphorylation of Cdc25 at Ser-126 not only inactivates this protein but also allows it to bind to 14-3-3α, leading to its exporting from the nucleus. This results in the decrease of the active form of Cdc25, which is a phosphatase involved in dephosphorylation of Cdc2. The dephosphorylated form of Cdc2 is the active form that promotes cell progression from G2 to M phase. Therefore, the reduced amount of Cdc25 results in the decrease of active form of Cdc2, which prevents G2 to M transition. Another two factors are also involved in this pathway. One is Cyclin B1, which forms an active complex with Cdc2 to promote cell progression from G2 to M phase, and the other is Wee1, a kinase that puts phosphate on an inhibitory site of Cdc2, thereby inhibiting function of Cdc2. Thus, expression changes of these genes could theoretically affect G2/M cell cycle checkpoint.
